L-proline biosynthesis in Yersinia pseudotuberculosis serotype O:3 (strain YPIII)

Class: Amino-acid biosynthesis

Sub-pathway: L-glutamate 5-semialdehyde from L-glutamate
Step 1 of 2: Glutamate 5-kinase, gene proB (YPK_3288), UniProt B1JIH3, EC 2.7.2.11
  L-glutamate + ATP = L-glutamyl 5-phosphate + ADP [RHEA:14877]
  Location: Cytoplasm
  Evidence for the pathway: by sequence model
Step 2 of 2: Gamma-glutamyl phosphate reductase, gene proA (YPK_3287), UniProt B1JIH2, EC 1.2.1.41
  L-glutamate 5-semialdehyde + phosphate + NADP(+) = L-glutamyl 5-phosphate + NADPH + H(+) [RHEA:19541]
  Location: Cytoplasm
  Evidence for the pathway: by sequence model
